A drug

Properties:
* Formula: C22H26FN3O2
* Exact mass: 383.2009
* Mol weight: 383.46

Efficacy:
* Anti-inflammatory, Mitogen-activated protein kinase inhibitor

Targets:
* P38

Pathways of the targets:
* VEGF signaling pathway (hsa04370)
* Toll-like receptor signaling pathway (hsa04620)

This drug is Losmapimod (USAN/INN).
KEGG drug D09639

Classification:
* Target-based classification of drugs > Protein kinases > Serine/threonine kinases > CMGC group > P38

Comment:
* Treatment of COPD, major depressive disorder, acute coronary syndrome, neuropathic pain

Cross-references:
* CAS: 585543-15-3
* PubChem: 124490379
* LigandBox: D09639
